MNXR150469: dehydroepiandrosterone,NADPH-hemoprotein reductase:oxygen oxidoreductase (7alpha-hydroxylating)

Reaction: [Reduced NADPH---hemoprotein reductase] (MNXM728239) + 3beta-hydroxyandrost-5-en-17-one (MNXM731293) + O2 (MNXM735438) = [Oxidized NADPH---hemoprotein reductase] (MNXM729103) + 3beta,7alpha-dihydroxyandrost-5-en-17-one (MNXM91460) + H2O (WATER)
Not balanced or not checked.
EC numbers: 1.14.14.23 (cholesterol 7alpha-monooxygenase)

The same reaction in each source database:
- KEGG R08961 (dehydroepiandrosterone,NADPH-hemoprotein reductase:oxygen oxidoreductase (7alpha-hydroxylating)): Dehydroepiandrosterone + Oxygen + [Reduced NADPH---hemoprotein reductase] <=> 7alpha-Hydroxydehydroepiandrosterone + [Oxidized NADPH---hemoprotein reductase] + H2O
